8-cyclopentyl-1,3-dimethylxanthine
organism not stated, Comparative Toxicogenomics Database, MeSH C053907

8-cyclopentyl-1,3-dimethylxanthine results in decreased activity of protein:
- ADORA1 (PMID 15345477)

Interactions in context:
- 8-cyclopentyl-1,3-dimethylxanthine binds to and results in decreased activity of ADORA1 protein (PMID 15187444, 7996441, 9566031)
